MNXR187231: trimethyltridecatetraene synthase

Reaction: (3E,7E)-4,8,12-trimethyltrideca 1,3,7,11-tetraene (MNXM1363402) + but-3-en-2-one (MNXM7139) + Flavin (MNXM729101) + 2 H2O (WATER) = Reduced flavin (MNXM728242) + O2 (MNXM735438) + (6E,10E)-geranyllinalool (MNXM9468)
Not balanced or not checked.
Compounds:
- (3E,7E)-4,8,12-trimethyltrideca 1,3,7,11-tetraene (MNXM1363402; chebi:74322), C16H26, charge 0, SMILES C=C/C=C(\C)CC/C=C(\C)CCC=C(C)C
- but-3-en-2-one (MNXM7139; chebi:48058), C4H6O, charge 0, SMILES C=CC(C)=O
- Flavin (MNXM729101; seedM:cpd11630), C12H9N4O2*, charge 0, SMILES [*]N1C2=CC(C)=C(C)C=C2N=C2C(=O)NC(=O)N=C21
- H2O (WATER; mnx:WATER), H2O, charge 0, SMILES [H]O[H]
- Reduced flavin (MNXM728242; seedM:cpd21035), C12H11N4O2*, charge 0, SMILES [*]N1C2=CC(C)=C(C)C=C2NC2C(=O)NC(=O)N=C21
- O2 (MNXM735438; chebi:15379), O2, charge 0, SMILES O=O
- (6E,10E)-geranyllinalool (MNXM9468; chebi:74299), C20H34O, charge 0, SMILES C=CC(C)(O)CC/C=C(\C)CC/C=C(\C)CCC=C(C)C
EC numbers: 1.14.14.58 (trimethyltridecatetraene synthase)

The same reaction in each source database:
- ModelSEED rxn47038: O2 + Reduced flavin + (E,E)-geranyllinalool = 2 H2O + H+ + Flavin + 4,8,12-trimethyl-1,3,7,11-tridecatetraene + 1-buten-3-one
